IH protection against liver fibrosis
Isorhamnetin Inhibits Liver Fibrosis by Reducing Autophagy and Inhibiting Extracellular Matrix Formation via the TGF-β1/Smad3 and TGF-β1/p38 MAPK Pathways. Ning Liu, et al. Mediators Inflamm. 2019;2019:6175091. PMC6701280, Figure 7

Mechanisms of IH protection against liver fibrosis. IH inhibited production of TGF-β1, thereby downregulating the TGF-β1/Smad3 and TGF-β1/p38 MAPK pathways. Decreased TGF-β1 reduced the activation of downstream Smad3 and p38 MAPK signaling, which inhibited the transcription of α-SMA, collagen, and TIMP1 genes to suppress ECM production. Autophagy is reduced because of the inhibition of the TGF-β1/Smad3 signaling pathway. Complex, IH attenuated liver fibrosis in mice by inhibiting autophagy and ECM formation. Downregulation of the TGF-β1-mediated Smad3 and p38 MAPK pathways was involved.

Candidate Homo sapiens genes, from OCR of the figure and alias matching: MMP2, SMAD4, SMAD3
